Reduction, Progesterone synthesis leads to Decreased, Progesterone levels
Key event relationship 1987, AOP-Wiki
Upstream event: Reduction, Progesterone synthesis
Downstream event: Decreased, Progesterone levels

Part of:
- Luteinizing hormone receptor antagonism leading to reproductive dysfunction (AOP 309)